L-serine biosynthesis in Mycolicibacterium paratuberculosis (strain ATCC BAA-968 / K-10) (Mycobacterium paratuberculosis)

Class: Amino-acid biosynthesis

Sub-pathway: L-serine from 3-phospho-D-glycerate
Step 2 of 3: Putative phosphoserine aminotransferase, gene serC (MAP_0823c), UniProt Q742L2, EC 2.6.1.52
  O-phospho-L-serine + 2-oxoglutarate = 3-phosphooxypyruvate + L-glutamate [RHEA:14329]
  4-(phosphooxy)-L-threonine + 2-oxoglutarate = (R)-3-hydroxy-2-oxo-4-phosphooxybutanoate + L-glutamate [RHEA:16573]
  Cofactors: pyridoxal 5'-phosphate
  Location: Cytoplasm
  Function: Catalyzes the reversible conversion of 3-phosphohydroxypyruvate to phosphoserine and of 3-hydroxy-2-oxo-4-phosphonooxybutanoate to phosphohydroxythreonine.
  Evidence for the pathway: by sequence model
